# UDP-L-rhamnose:NADP+ 4-oxidoreductase
KEGG reaction R08705

## Equation
UDP-4-keto-rhamnose + NADPH + H+ <=> UDP-L-rhamnose + NADP+

## Compounds
- NADPH (C00005, C21H30N7O17P3)
- NADP+ (C00006, C21H29N7O17P3)
- H+ (C00080, H)
- UDP-L-rhamnose (C02199, C15H24N2O16P2)
- UDP-4-keto-rhamnose (C17328, C15H22N2O16P2)

## Substrate-product pairs
- NADPH / NADP+ (RC00001)
- UDP-L-rhamnose / UDP-4-keto-rhamnose (RC00182)

## Pathways
- Biosynthesis of various nucleotide sugars (map00541)
- Metabolic pathways (map01100)
- Biosynthesis of nucleotide sugars (map01250)

## Modules
- UDP-L-Rha biosynthesis, UDP-Glc => UDP-L-Rha (M01021)

## Enzymes
- (EC 1.1.1.-)

## Orthologs
- 3,5-epimerase/4-reductase (UER1, K12451): Arabidopsis NRS/ER

## Comment
- following after R08704 (see R03879, R08704+R08705)
